Caption: Hypothetical model for the regulatory pathway of FlhF in the C. jejuni flagellar system. C. jejuni flagellar genes are classified into three cascades, class I genes (red) are σ70 (rpoD) dependent, while class II (blue) and class III (green) genes require σ54 (rpoN) and σ28 (fliA) factor, respectively. The σ70 factor-dependent class I genes are constitutively expressed. FlhF acts before the flagella export apparatus (FEA) formation. The FEA formation will also be detected by the FlgSR two-component system (TCS) and activates the σ54 factor-dependent class II genes. After FlgM is secreted from the cell, the inhibition of the σ28 factor-dependent class III genes is relieved and they are expressed. In our study, we speculate that FlhF may directly regulate the synthesis of class I and III flagellar genes by binding to the rpoD and fliA promoters, activating σ70 and σ28 factor respectively. For the class II flagellar genes, FlhF may bind PflgS to stimulate flgS phosphorylation of flgR, cooperating with σ54 factor, indirectly to initiate class II gene transcription synthesis. In addition FlhF may also directly regulate the specific class II gene flgI by binding to its promoter. “PR” signifies “positive regulating” and is presented with a green arrow. The black curved arrow represents the physiological function and the dotted arrow indicates inhibition.
Paper: Investigating the Role of FlhF Identifies Novel Interactions With Genes Involved in Flagellar Synthesis in Campylobacter jejuni. Xiaofei Li, et al. Front Microbiol. 2020;11:460. PMC7105676, F7
Pathway figure: Hypothetical model for the regulatory pathway of FlhF in the C
